ganglioside GM1b (d18:1(4E)) (cpd41042) in ModelSEED biochemistry

formula C56H95N3O31R, charge -1; SMILES *C(=O)N[C@@H](CO[C@@H]1O[C@H](CO)[C@@H](O[C@@H]2O[C@H](CO)[C@H](O[C@@H]3O[C@H](CO)[C@H](O)[C@H](O[C@@H]4O[C@H](CO)[C@H](O)[C@H](O[C@]5(C(=O)[O-])C[C@H](O)[C@@H](NC(C)=O)[C@H]([C@H](O)[C@H](O)CO)O5)[C@H]4O)[C@H]3NC(C)=O)[C@H](O)[C@H]2O)[C@H](O)[C@H]1O)[C@H](O)/C=C/CCCCCCCCCCCCC

Synonyms: GM1b ganglioside(1-); alpha-N-acetylneuraminosyl-(2->3)-beta-D-galactosyl-(1->3)-N-acetyl-beta-D-galactosaminyl-(1->4)-beta-D-galactosyl-(1->4)-beta-D-glucosyl-(1<->1')-N-acylsphingosine; alpha-N-acetylneuraminosyl-(2->3)-beta-D-galactosyl-(1->3)-N-acetyl-beta-D-galactosaminyl-(1->4)-beta-D-galactosyl-(1->4)-beta-D-glucosyl-(1<->1')-ceramide(1-)

ChEBI 78568

Formed in:
- CMP-N-acetylneuraminate + CPD-19631 <=> CMP + H+ + ganglioside GM1b (d18:1(4E)) (rxn52469)
Consumed in:
- CMP-N-acetylneuraminate + ganglioside GM1b (d18:1(4E)) <=> CMP + H+ + a ganglioside GD1alpha (d18:1(4E)) (rxn51466)
- CMP-N-acetylneuraminate + ganglioside GM1b (d18:1(4E)) <=> CMP + H+ + ganglioside GD1c (d18:1(4E)) (rxn52471)
- H2O + ganglioside GM1b (d18:1(4E)) <=> Neu5Ac + CPD-19631 (rxn52629)